Anti-neoplastic properties of hydralazine in prostate cancer
Anti-neoplastic properties of hydralazine in prostate cancer. Inês Graça, et al. Oncotarget. 2014 Aug;5(15):5950-5964. PMC4171604, Figure 8

Exposure of PCa cells to hydralazine probably leads to demethylation of a critical gene that codifies a protein X that regulates EGFR phosphorylation. The re-expression of this protein will induce a significant decrease in EGFR phosphorylation and, consequently, in downstream targets, namely, SRC, MEK1/2 and Akt. Reduced expression of SRC may cause a decrease in JNK and C-Jun proto-oncogene leading to decreased motility and invasion capacity of PCa cells. Moreover, a decrease in MAPK pathway induced by SRC and/or directly via EFGR impairment, could explain the decrease in proliferation and cell cycle arrest observed in this cell line after hydralazine exposure. Finally, a decrease in Akt expression may lead to cell death and decreased tumor angiogenesis. The disruption of these cancer networks through deregulation EGF pathway by hydralazine might be responsible for the attenuation of the malignant phenotype of DU145 cells.

Candidate Homo sapiens genes, from OCR of the figure and alias matching: EGF, EGFR, SRC
